Enzyme: PRKACA (protein kinase cAMP-activated catalytic subunit alpha)
Species: Homo sapiens
Database: iPTMnet

Substrates (phosphorylation sites) (263):
- HSPB1: S78 (neXtProt); S82 (neXtProt); T143 (neXtProt); PMID 11383510
- LIPE: S853 (HPRD); S855 (HPRD); S950 (HPRD); S951 (HPRD); S855 (neXtProt); S950 (neXtProt); S855 (SIGNOR); PMID 9417067, 14641008, 19018281, 9636039
- GRIK2: S715 (neXtProt); S715 (SIGNOR); PMID 8094892
- ACLY (ATP citrate lyase): S455 (HPRD); PMID 10653665, 17924679, 18088087, 18452278, 18669648, 18767875, 19415658
- PDC: S73 (HPRD); S21 (HPRD); PMID 11331285, 2394752
- ASIC1: S525 (HPRD); S479 (HPRD); S479 (neXtProt); S479 (SIGNOR); PMID 12578970, 11279279
- CFTR (CF transmembrane conductance regulator): S700 (HPRD); S737 (HPRD); S768 (HPRD); S795 (HPRD); S813 (HPRD); S660 (SIGNOR); S737 (SIGNOR); S768 (SIGNOR); S795 (SIGNOR); S813 (SIGNOR); PMID 1377674, 1716180, 19095655
- MAPT: S137 (HPRD); S140 (HPRD); S141 (HPRD); S156 (HPRD); S204 (HPRD); S267 (HPRD); S320 (HPRD); T154 (HPRD); T173 (HPRD); S298 (HPRD); S351 (HPRD); T147 (HPRD); S195 (HPRD); S198 (HPRD); S214 (HPRD); S262 (HPRD); S356 (HPRD); S409 (HPRD); T212 (HPRD); S579 (SIGNOR); T548 (SIGNOR); PMID 11181841, 12387894, 9771888, 7566346, 9832145, 19413330, 9565682, 11104762, 12435421, 9546672, 10090741, 7706316 and 12 more
- CGB3: T117 (neXtProt); PMID 6196363
- CASP9 (caspase 9): S183 (SIGNOR); S195 (SIGNOR); S99 (SIGNOR); PMID 15703181
- AANAT (aralkylamine N-acetyltransferase): S205 (HPRD); T31 (HPRD); S205 (neXtProt); T31 (neXtProt); PMID 11336675, 15644438
- NFKB1: S338 (HPRD); S337 (neXtProt); S337 (SIGNOR); PMID 12947093, 15642694, 17959673
- SLC2A2: S491 (HPRD); S503 (HPRD); S505 (HPRD); PMID 8626492
- KCNJ4: S443 (neXtProt); PMID 19635485
- PPP1R9B (protein phosphatase 1 regulatory subunit 9B): S100 (HPRD); S94 (HPRD); S94 (SIGNOR); PMID 12417592, 18669648, 20068231
- ITCH: S450 (neXtProt); PMID 17437719
- PIK3CG: T1024 (neXtProt); PMID 21474070
- RASGRF1: S927 (HPRD); S143 (HPRD); S927 (SIGNOR); PMID 12538592, 10601308
- GSK3B: S9 (HPRD); S9 (neXtProt); S9 (SIGNOR); PMID 12054501, 18669648, 18691976, 11035810, 19836308
- MAP1LC3A: S12 (neXtProt); PMID 20713600
- SRC: S17 (HPRD); S17 (SIGNOR); PMID 15546918, 18088087, 19651622, 19664994, 20166139, 11804588
- GRK2: S685 (HPRD); PMID 11278469
- EIF2S2: S218 (neXtProt); PMID 8024572
- CETN1 (centrin 1): S170 (HPRD); PMID 11279195
- PIN1: S16 (SIGNOR); PMID 11723108
- GUCA1B: S197 (neXtProt); PMID 15448139
- AKAP13: S1565 (SIGNOR); S2733 (SIGNOR); PMID 15229649, 15383279
- POU3F2: S360 (neXtProt); PMID 17543985
- ABCA1: S1042 (HPRD); S2054 (HPRD); PMID 12196520
- LCK: S42 (HPRD); PMID 8506364
- SCRIB: S1445 (SIGNOR); PMID 20622900
- NDRG1: S330 (HPRD); T366 (HPRD); PMID 16964243, 17220478, 18669648, 18767875, 19413330, 19651622, 19664994, 20068231, 20166139, 18491316
- ADD2 (adducin 2): S713 (HPRD); S726 (HPRD); S713 (neXtProt); PMID 18452278, 19664994, 8810272, 9679146
- CACNA1S (calcium voltage-gated channel subunit alpha1 S): S1575 (neXtProt); S1617 (neXtProt); S687 (neXtProt); PMID 20937870, 2844809
- NOXA1: S172 (SIGNOR); PMID 20110267
- SLC4A4: S982 (HPRD); PMID 11744745
- PPP1R1B: T34 (HPRD); PMID 10604473
- PLN: S16 (HPRD); PMID 3759968, 9468536
- KCNN2: S464 (SIGNOR); S567 (SIGNOR); S568 (SIGNOR); S569 (SIGNOR); PMID 16513649
- RGS14: S260 (HPRD); T495 (HPRD); PMID 12534294
- LRRK2: S935 (neXtProt); PMID 21390248
- NOS3: S1177 (neXtProt); S615 (neXtProt); S633 (neXtProt); S1177 (SIGNOR); S615 (SIGNOR); S633 (SIGNOR); PMID 10671564, 12171920, 11729179, 24379783
- TFAP2A: S239 (SIGNOR); PMID 10037142
- IGF2R: S2347 (SIGNOR); PMID 8318012
- MBP: S141 (HPRD); S146 (HPRD); S190 (HPRD); S266 (HPRD); S295 (HPRD); T169 (HPRD); S13 (HPRD); S159 (HPRD); S188 (HPRD); S57 (HPRD); S8 (HPRD); T36 (HPRD); S148 (HPRD); S177 (HPRD); S133 (HPRD); S162 (HPRD); S122 (HPRD); S151 (HPRD); S146 (neXtProt); S190 (neXtProt); S249 (neXtProt); S266 (neXtProt); S295 (neXtProt); T169 (neXtProt); PMID 2413024
- ETV5: S367 (neXtProt); S367 (SIGNOR); PMID 11682477
- PLIN1: S81 (HPRD); PMID 11751901
- RELA: S276 (HPRD); S276 (neXtProt); S276 (SIGNOR); PMID 9150141, 9660950, 17959673
- VTN: S397 (HPRD); PMID 1706595
- NPR1: S529 (neXtProt); PMID 9528788
- MAP2 (microtubule associated protein 2): S1675 (HPRD); S319 (HPRD); S1679 (SIGNOR); S1710 (SIGNOR); S1742 (SIGNOR); S1782 (SIGNOR); PMID 11029056
- NF2: S10 (SIGNOR); S518 (SIGNOR); PMID 18071304
- RYR2 (ryanodine receptor 2): S2808 (HPRD); PMID 10830164
- GATA3: S308 (neXtProt); PMID 16109788
- HSPB6: S16 (SIGNOR); PMID 10196226
- PPP1R14A: T38 (neXtProt); PMID 12804574
- KCNK9: S373 (neXtProt); S373 (SIGNOR); PMID 21357689
- PDE4D: S13 (HPRD); S54 (HPRD); PMID 8663227, 18212344, 20068231
- SREBF1: S338 (SIGNOR); PMID 16381800
- CSNK1D (casein kinase 1 delta): S370 (neXtProt); PMID 17594292
- RHOA: S188 (HPRD); PMID 12654918
- CA9: T443 (SIGNOR); PMID 22037869
- EZR: S66 (neXtProt); PMID 12840026
- TPH2 (tryptophan hydroxylase 2): S19 (SIGNOR); PMID 18339632
- GLI3: S1006 (SIGNOR); S849 (SIGNOR); S865 (SIGNOR); S877 (SIGNOR); S907 (SIGNOR); S980 (SIGNOR); PMID 10693759
- RGS10: S162 (HPRD); S176 (HPRD); S176 (SIGNOR); PMID 11443111
- KRT8: S13 (neXtProt); S24 (neXtProt); S34 (neXtProt); S37 (neXtProt); S417 (neXtProt); S43 (neXtProt); S9 (neXtProt); PMID 8660345
- PHOX2A: S153 (SIGNOR); PMID 19564421
- CDKN2D: T141 (neXtProt); PMID 22558186
- ARHGDIA: S174 (SIGNOR); PMID 18768928
- ARHGEF6: S640 (SIGNOR); S684 (SIGNOR); PMID 26507661
- PPP1R12A (protein phosphatase 1 regulatory subunit 12A): S695 (neXtProt); S852 (neXtProt); T696 (neXtProt); T853 (neXtProt); PMID 22948155
- CBX3: S93 (neXtProt); S93 (SIGNOR); PMID 16531993
- VASP: S157 (HPRD); S239 (HPRD); T278 (HPRD); S157 (SIGNOR); S239 (SIGNOR); PMID 12576312, 20058876, 17287340, 20166139, 8182057, 16197368
- YWHAZ: S58 (SIGNOR); PMID 16376338
- TNNI3 (troponin I3, cardiac type): S23 (SIGNOR); S24 (SIGNOR); PMID 15769444
- SRSF1 (serine and arginine rich splicing factor 1): S119 (SIGNOR); PMID 22393468
- CHCHD3: T11 (neXtProt); PMID 17242405
- RAP1B: S179 (HPRD); S179 (SIGNOR); PMID 12089143, 19651783
- SYN2: S10 (HPRD); PMID 10571231
- HDAC8: S39 (HPRD); S39 (neXtProt); S39 (SIGNOR); PMID 14701748
- HAND1 (heart and neural crest derivatives expressed 1): S109 (HPRD); S98 (HPRD); T107 (HPRD); PMID 14636580
- TAL1: S122 (SIGNOR); S172 (SIGNOR); PMID 22310283
- RXRA: S27 (SIGNOR); PMID 11162439
- KCNJ3: S385 (SIGNOR); PMID 19151997
- ARHGAP17: S702 (SIGNOR); PMID 26507661
- GMFB: S83 (HPRD); T27 (HPRD); PMID 9030586
- PLCG1: S1248 (SIGNOR); PMID 1370476
- STMN1: S16 (HPRD); S63 (HPRD); S16 (SIGNOR); S63 (SIGNOR); PMID 16964243, 17287340, 17693683, 17924679, 18212344, 18452278, 18669648, 18767875, 19413330, 19415658, 19651622, 19664994 and 5 more
- KCNQ5: S88 (SIGNOR); PMID 30061510
- SPTBN1: T2159 (HPRD); PMID 17088250, 18669648, 20068231, 20166139
- AURKA: T288 (HPRD); PMID 11039908
- DYNLRB1: S73 (neXtProt); S73 (SIGNOR); PMID 23333499
- FOS: S362 (HPRD); PMID 1545828, 18452278, 20068231, 8248197
- TPH1: S58 (HPRD); PMID 9109552
- CUL5: S730 (HPRD); PMID 10898738
- CACNA1C: S1597 (HPRD); S1670 (HPRD); S1898 (HPRD); PMID 8664319, 8612821, 9247274
- CASK: S562 (neXtProt); T741 (neXtProt); PMID 20067577
- BAD: S118 (HPRD); S153 (HPRD); S118 (SIGNOR); S75 (SIGNOR); S99 (SIGNOR); PMID 10837486, 10949026, 18669648, 18707149, 20166139, 10880354, 10230394, 18794113
- CACNA1B: S2129 (neXtProt); PMID 16982421
- HMGN2: S25 (HPRD); S29 (HPRD); PMID 11438671
- GJA5: S120 (HPRD); S345 (HPRD); S120 (SIGNOR); S345 (SIGNOR); PMID 10728420
- MYF6: S220 (neXtProt); S221 (neXtProt); S89 (neXtProt); PMID 8413199
- GRK1 (G protein-coupled receptor kinase 1): S21 (neXtProt); PMID 15946941
- GABBR2: S893 (neXtProt); PMID 11976702
- ARFGEF1: S883 (SIGNOR); PMID 16467138
- ESR1: S236 (SIGNOR); S305 (SIGNOR); PMID 9891036, 15193262
- PTBP1 (polypyrimidine tract binding protein 1): S16 (HPRD); S16 (neXtProt); PMID 12851456, 18669648
- MARCKS: S159 (neXtProt); PMID 11162562
- SUFU (SUFU negative regulator of hedgehog signaling): S342 (SIGNOR); S346 (SIGNOR); PMID 21317289, 23337587
- BRAF: S430 (HPRD); PMID 11510412
- FGF2: T254 (neXtProt); PMID 2541433
- ITGB4: S1364 (SIGNOR); PMID 17615294
- NOS1 (nitric oxide synthase 1): S852 (HPRD); PMID 10400690, 10874031, 12630910, 1375933
- GABRR1: S444 (HPRD); PMID 12175859
- PDE3A: S312 (SIGNOR); PMID 16153182
- PPP1R17 (protein phosphatase 1 regulatory subunit 17): T119 (HPRD); T68 (HPRD); PMID 10051666
- RAP1A: S180 (HPRD); PMID 9867809
- PDE3B (phosphodiesterase 3B): S318 (HPRD); PMID 10454575, 8163498, 8626720
- TENT2: S116 (SIGNOR); PMID 31057087
- RRAD: S257 (HPRD); S273 (HPRD); PMID 7876254, 9677319
- SLC6A3: S7 (neXtProt); PMID 23161550
- POLD3: S458 (SIGNOR); PMID 22148433
- DMTN: S403 (HPRD); S381 (neXtProt); PMID 7615546
- CAPN2: S369 (neXtProt); T370 (neXtProt); T370 (SIGNOR); PMID 11909964
- PRKAR2B: S114 (neXtProt); S114 (SIGNOR); PMID 15187164
- MYBPC3: S275 (SIGNOR); S284 (SIGNOR); S304 (SIGNOR); S311 (SIGNOR); PMID 20151718
- RAF1: S233 (HPRD); S259 (HPRD); S43 (HPRD); S621 (HPRD); S233 (neXtProt); S259 (neXtProt); S43 (neXtProt); S259 (SIGNOR); S43 (SIGNOR); S621 (SIGNOR); PMID 11997508, 10576742, 11971957, 18669648, 18691976, 18767875, 20068231, 20230923, 19007248, 19651622, 20166139, 9091312 and 2 more
- KCNK3: S393 (neXtProt); S393 (SIGNOR); PMID 21357689
- ARPP21: S58 (neXtProt); PMID 10854908
- GYS1: S710 (HPRD); S8 (HPRD); PMID 18691976, 19413330, 2117608
- PHKA1: S1018 (HPRD); PMID 2108025
- CACNB2: S514 (HPRD); S533 (HPRD); S534 (HPRD); T219 (HPRD); S459 (HPRD); S478 (HPRD); S479 (HPRD); T164 (HPRD); S460 (HPRD); S480 (HPRD); T165 (HPRD); S486 (HPRD); S505 (HPRD); S506 (HPRD); T191 (HPRD); S466 (HPRD); S485 (HPRD); T171 (HPRD); S476 (HPRD); S495 (HPRD); S496 (HPRD); S490 (HPRD); S509 (HPRD); S510 (HPRD); S462 (HPRD); S482 (HPRD); S483 (HPRD); S459 (neXtProt); S478 (neXtProt); S479 (neXtProt); PMID 10441130, 10567342
- DCX: S128 (neXtProt); PMID 14741102
- GRK7: S36 (neXtProt); PMID 18803695
- HDAC5: S279 (neXtProt); S279 (SIGNOR); PMID 20716686, 22865920
- PRKD1: S205 (neXtProt); S421 (neXtProt); PMID 21644927
- CIITA: S1050 (HPRD); S834 (HPRD); S1050 (neXtProt); S834 (neXtProt); S1050 (SIGNOR); S834 (SIGNOR); PMID 11416140
- NEDD4L: S448 (SIGNOR); PMID 15328345
- H3-3A (H3.3 histone A): S11 (neXtProt); S29 (neXtProt); S11 (SIGNOR); PMID 10464286
- HMGN1: S21 (HPRD); S25 (HPRD); S7 (HPRD); S7 (SIGNOR); PMID 10739259, 11438671, 20068231, 12773393, 17924679, 20166139
- RYR1 (ryanodine receptor 1): S2843 (HPRD); PMID 14532276, 8380342
- CETN2: S170 (neXtProt); PMID 11279195
- STK24: T18 (neXtProt); T18 (SIGNOR); PMID 10644707
- TFAM: S55 (SIGNOR); PMID 23201127
- ACACA: S1201 (neXtProt); S77 (neXtProt); PMID 2900138
- DTNB (dystrobrevin beta): T11 (neXtProt); T424 (neXtProt); PMID 17610895
- HSF1: S320 (neXtProt); S320 (SIGNOR); PMID 21085490
- THOP1: S643 (HPRD); PMID 10969067
- CSK (C-terminal Src kinase): S364 (HPRD); S364 (neXtProt); S364 (SIGNOR); PMID 11181701, 20826718
- ITPKA (inositol-trisphosphate 3-kinase A): T311 (HPRD); PMID 9155020, 9374536
- CAD: S1406 (HPRD); S1859 (HPRD); S1406 (neXtProt); S1859 (neXtProt); S1406 (SIGNOR); PMID 11986331, 18669648, 18691976, 20068231, 4092695, 17322306, 18707149, 18767875, 19651622, 19664994, 19664995, 17206380
- PTPN12: S39 (HPRD); S435 (HPRD); PMID 7520867, 18669648, 18767875, 19651622, 20068231
- HMGCR: S872 (HPRD); PMID 2369897
- DNAJC5: S10 (HPRD); S10 (SIGNOR); PMID 17322306, 17924679, 18088087, 18452278, 18669648, 18707149, 18767875, 19651622, 19664995, 20058876, 20068231, 20166139 and 2 more
- NFATC1: S245 (SIGNOR); S269 (SIGNOR); S294 (SIGNOR); PMID 12351631
- MAP3K3: S166 (HPRD); S337 (HPRD); S197 (HPRD); S368 (HPRD); PMID 12392720, 18691976, 19651622
- GSK3A: S21 (HPRD); S21 (neXtProt); S21 (SIGNOR); PMID 11035810, 11749387, 11884598, 12054501, 18691976, 19413330
- GJA1: S365 (neXtProt); S368 (neXtProt); S369 (neXtProt); S373 (neXtProt); PMID 16474210
- HSP90AA1: T90 (neXtProt); T90 (SIGNOR); PMID 19965370, 21919888
- RAP1GAP: S490 (HPRD); S499 (HPRD); PMID 1406653, 18669648
- CD44: S697 (neXtProt); S697 (SIGNOR); PMID 16785995
- KCNH2: S1137 (HPRD); S283 (HPRD); S797 (HPRD); S1137 (SIGNOR); S283 (SIGNOR); S890 (SIGNOR); T895 (SIGNOR); PMID 10837251, 11953308, 19651622, 10488078
- FXYD1: S83 (SIGNOR); S88 (SIGNOR); PMID 21220422
- SYN1: S9 (HPRD); PMID 10571231, 12237306
- CREM: S87 (HPRD); PMID 8404858
- PPP1R8: S178 (HPRD); S199 (HPRD); S36 (HPRD); S57 (HPRD); PMID 18669648, 20068231, 9407077
- HNRNPA1: S199 (neXtProt); PMID 8451194
- STK11: S428 (HPRD); S428 (neXtProt); PMID 11297520, 11853558
- MYOM1: S618 (neXtProt); PMID 9029142
- HCN4: S1005 (neXtProt); S1011 (neXtProt); S1051 (neXtProt); S110 (neXtProt); S1112 (neXtProt); S1131 (neXtProt); S1157 (neXtProt); S1158 (neXtProt); S1160 (neXtProt); S117 (neXtProt); S14 (neXtProt); S719 (neXtProt); S831 (neXtProt); S917 (neXtProt); S99 (neXtProt); T1071 (neXtProt); T1156 (neXtProt); PMID 2071354
- CCND1: S197 (HPRD); S234 (HPRD); S90 (HPRD); PMID 8058338
- EMD: S49 (neXtProt); PMID 16972941
- DUOX1 (dual oxidase 1): S1217 (neXtProt); S955 (neXtProt); S1217 (SIGNOR); S955 (SIGNOR); PMID 19144650
- ETV1: S191 (HPRD); S216 (HPRD); S334 (HPRD); S191 (neXtProt); S216 (neXtProt); S334 (neXtProt); S191 (SIGNOR); S334 (SIGNOR); PMID 11551945, 12213813, 12569367, 12917345
- MC4R: S329 (HPRD); S330 (HPRD); T312 (HPRD); S329 (SIGNOR); T312 (SIGNOR); PMID 12639913
- LASP1: S146 (neXtProt); S99 (neXtProt); S146 (SIGNOR); PMID 12432067, 12571245, 22665060
- TBXA2R: S331 (SIGNOR); PMID 12147288
- KCNJ13: S287 (SIGNOR); PMID 18976636
- LRP1: S4520 (HPRD); S4520 (neXtProt); PMID 11158305, 19651622
- CTPS1 (CTP synthase 1): T455 (neXtProt); PMID 17189248
- KLF1 (KLF transcription factor 1): T23 (HPRD); PMID 9722526
- PRKAA1: S486 (neXtProt); S496 (SIGNOR); PMID 17023420, 27784766
- KCNK18: S252 (neXtProt); PMID 18397886
- COL4A3: S1435 (neXtProt); S1452 (neXtProt); PMID 7768924
- GATA4: S262 (neXtProt); PMID 12670947
- MYB: S116 (neXtProt); PMID 12456674
- VIM: S25 (HPRD); S39 (HPRD); S47 (HPRD); S7 (HPRD); S39 (neXtProt); S72 (neXtProt); PMID 17287340, 18669648, 19691289, 20068231, 2500966, 11895474, 18767875, 19007248, 20058876, 18212344, 19664995, 14762106
- WT1: S365 (SIGNOR); S393 (SIGNOR); PMID 9366517
- CRHR1: S301 (neXtProt); PMID 14657255
- ATP2B1: S1178 (HPRD); PMID 18669648, 19651622, 20068231, 2548572
- ITGA4: S1021 (HPRD); S1021 (SIGNOR); PMID 11533025, 18578522, 18707149, 20166139
- ABCB1: S667 (neXtProt); S671 (neXtProt); S683 (neXtProt); PMID 7909431
- APPL1: S410 (neXtProt); PMID 17765681
- MCOLN1: S557 (SIGNOR); S559 (SIGNOR); PMID 17988215
- RET: S696 (SIGNOR); PMID 20682772
- NOLC1: S622 (HPRD); S623 (HPRD); S623 (SIGNOR); PMID 17322306, 18669648, 19651622, 19664995, 20068231, 12167624, 18212344
- MAZ: S186 (neXtProt); T385 (neXtProt); PMID 12697757
- GNMT: S10 (HPRD); PMID 12697024, 2722853
- GP1BB: S191 (HPRD); PMID 18088087, 19651622, 20058876, 20166139, 2504723
- FLNA: S2152 (SIGNOR); PMID 15228085
- GFAP: S13 (HPRD); S17 (HPRD); S38 (HPRD); S13 (neXtProt); S38 (neXtProt); S8 (neXtProt); T7 (neXtProt); PMID 2114109, 2155236, 7822264, 9099667, 12686604
- DES: S12 (neXtProt); S45 (neXtProt); S60 (neXtProt); T17 (neXtProt); T76 (neXtProt); PMID 12686604, 3359992
- CTNNB1: S45 (neXtProt); S552 (neXtProt); S675 (neXtProt); S552 (SIGNOR); S675 (SIGNOR); PMID 12297048, 16199882, 16476742
- ARPP19: S104 (neXtProt); PMID 11279279
- CACNA1D: S1700 (neXtProt); S1773 (neXtProt); PMID 19074150
- PPP2R5D: S573 (SIGNOR); PMID 17301223
- NCOA3: S857 (SIGNOR); PMID 15383283, 22505454
- KDELR1: S209 (neXtProt); S209 (SIGNOR); PMID 14517323
- CTNND1: S879 (SIGNOR); PMID 22798526
- PLCB3: S1105 (SIGNOR); PMID 10893237
- CDK16: S110 (HPRD); S119 (HPRD); S12 (HPRD); S153 (HPRD); S116 (HPRD); S125 (HPRD); S159 (HPRD); S18 (HPRD); S110 (neXtProt); S119 (neXtProt); S12 (neXtProt); S153 (neXtProt); S153 (SIGNOR); PMID 12154078, 18691976, 19651622, 20068231, 17322306, 18212344, 18669648, 18767875, 22184064
- ATF2: S62 (neXtProt); PMID 1661585
- PSEN1: S310 (HPRD); PMID 14576165
- DAP3: S185 (neXtProt); S220 (neXtProt); S31 (neXtProt); T186 (neXtProt); PMID 18227431
- PRKAA2: S173 (SIGNOR); PMID 19942859
- ADD1: S408 (HPRD); S436 (HPRD); S408 (neXtProt); S436 (neXtProt); S481 (neXtProt); S726 (neXtProt); PMID 8810272, 18669648
- SOX9: S181 (SIGNOR); S64 (SIGNOR); PMID 15889150
- PDE4B: S133 (HPRD); PMID 12441002
- SI: S7 (HPRD); PMID 8521865
- LCP1 (lymphocyte cytosolic protein 1): S5 (HPRD); S5 (SIGNOR); PMID 10446213, 19651622, 20058876, 20166139, 20230923, 16636079
- PFKFB2: S466 (HPRD); PMID 12853467, 17924679, 18669648, 18767875, 19413330, 19651622, 20068231
- NDE1: T131 (SIGNOR); PMID 21677187
- PRKACA: S11 (neXtProt); S140 (neXtProt); S15 (neXtProt); S213 (neXtProt); S260 (neXtProt); S326 (neXtProt); S339 (neXtProt); S54 (neXtProt); T198 (neXtProt); T49 (neXtProt); PMID 1460017, 19590856, 15618230, 17884635, 12372837
- IRS1: S1100 (SIGNOR); S1222 (SIGNOR); S1223 (SIGNOR); PMID 17360977
- MAPKAPK5: S115 (neXtProt); PMID 17947239, 20734105
- TH: S40 (HPRD); S36 (HPRD); PMID 11359875
- AQP5: S156 (SIGNOR); PMID 26569106
- CACNG2: T321 (HPRD); T321 (neXtProt); PMID 11805122, 19968761
- APOBEC3G: T218 (neXtProt); T32 (neXtProt); T32 (SIGNOR); PMID 18836454
- GRIA4: S862 (HPRD); S862 (neXtProt); S862 (SIGNOR); PMID 10366608, 12536214
- HNF4A: S142 (neXtProt); S143 (neXtProt); PMID 9234678
- GRIA1: S863 (HPRD); S863 (neXtProt); S863 (SIGNOR); PMID 8663994
- SNAPIN: S50 (HPRD); PMID 11283605
- HRH1 (histamine receptor H1): S398 (neXtProt); S396 (SIGNOR); S398 (SIGNOR); PMID 15107581, 15328002
- EEF2K: S366 (HPRD); S500 (HPRD); S366 (neXtProt); S500 (neXtProt); PMID 11171059, 11500364, 14709557, 15024086
- STMN2: S50 (HPRD); S97 (HPRD); PMID 9126608, 9525956
- FRAT1: S188 (neXtProt); S188 (SIGNOR); PMID 16982607
- MIP: S229 (HPRD); S231 (HPRD); S235 (neXtProt); PMID 2176601, 22095752
- CACNA1H: S1107 (neXtProt); S1144 (neXtProt); S1107 (SIGNOR); S1144 (SIGNOR); PMID 19131331
- ATP1A1 (ATPase Na+/K+ transporting subunit alpha 1): S943 (neXtProt); PMID 15621037
- CDC25B: S151 (neXtProt); S230 (neXtProt); S323 (neXtProt); PMID 21212267
- GABRB1 (gamma-aminobutyric acid type A receptor subunit beta1): S434 (neXtProt); PMID 1321150
- PTPN7: S83 (HPRD); S44 (SIGNOR); PMID 10559944, 20166139
- NR5A2: S510 (neXtProt); PMID 16109788
- CLDN3 (claudin 3): T192 (HPRD); T192 (neXtProt); T192 (SIGNOR); PMID 15905176
- AICDA: S38 (neXtProt); T27 (neXtProt); S38 (SIGNOR); T27 (SIGNOR); PMID 16387847, 18417471
- MEF2D: S121 (neXtProt); S190 (neXtProt); PMID 18299387
- ERBB2: T686 (neXtProt); T686 (SIGNOR); PMID 18799465
- POU2F1: S385 (neXtProt); PMID 1684878
- KCNJ12 (potassium inwardly rectifying channel subfamily J member 12): S431 (HPRD); PMID 11181181
- GSTP1: S185 (neXtProt); PMID 15604283
- MYOM2: S76 (SIGNOR); PMID 9529381
- CYP2B6: S128 (neXtProt); PMID 2583091
- FYN: S21 (SIGNOR); PMID 20658524
- GJA8: S420 (neXtProt); S428 (neXtProt); PMID 21454606
- ATF1: S63 (HPRD); PMID 20068231, 8663317
- SNAP25: T138 (HPRD); PMID 12459461
- DSP: S2849 (HPRD); S2849 (SIGNOR); PMID 18669648, 20068231, 7525582
- HNRNPD: S87 (HPRD); S87 (SIGNOR); PMID 11903055, 12819195, 17287340, 19651622
- GNA13: T203 (HPRD); T203 (neXtProt); PMID 12399457
- GJB1: S233 (HPRD); S233 (neXtProt); PMID 8390988, 2170122
- APC: S2054 (HPRD); S2054 (SIGNOR); PMID 11050185
